ENTPD3 (Homo sapiens): relations recorded in Recon X
The pairs below are inferred automatically from reactions and complexes. Any citations are for those, not for the pair itself.

ENTPD3 catalyses a step that follows the step catalysed by ACAA1 [PMID 3081514, 3597357, 4062874, 10502673]; ACAA2 [PMID 3081514, 3597357, 4062874, 7592562, 7649996, 7775433 and 11 more]; ACAD10 [PMID 2565344, 3081514]; ACAD11 [PMID 2565344, 3081514]; ACAD8 [PMID 2565344, 3081514]; ACAD9 [PMID 2565344, 3081514]; ACADM [PMID 2565344, 3081514]; ACADS [PMID 2565344, 3081514]; ACADSB [PMID 2565344, 3081514]; ACAT1 [PMID 676035, 7592562]; ACOT2 [PMID 7592562, 9153233, 10092594, 10578051, 10817395, 10944470 and 5 more]; ACOT7 [PMID 7592562, 9153233, 10092594, 10578051, 10817395, 10944470 and 5 more]; ACSL1 [PMID 7592562, 9784915, 10479480, 10675551, 11707336]; ACSL3 [PMID 7592562, 9784915, 10479480, 10675551, 11707336]; ACSL4 [PMID 7592562, 9784915, 10479480, 10675551, 11707336]; ACSL5 [PMID 7592562, 9784915, 10479480, 10675551, 11707336]; ADH1A [PMID 31912, 237878, 4380255, 4436331, 7592562, 8460164 and 4 more]; ADH1B [PMID 31912, 237878, 4380255, 4436331, 7592562, 8460164 and 4 more]; ADH1C [PMID 31912, 237878, 4380255, 4436331, 7592562, 8460164 and 4 more]; ADH4 [PMID 31912, 237878, 4380255, 4436331, 7592562, 8460164 and 4 more]; ADH5 [PMID 31912, 237878, 4380255, 4436331, 7592562, 8460164 and 4 more]; ADH6 [PMID 31912, 237878, 4380255, 4436331, 7592562, 8460164 and 4 more]; ADH7 [PMID 31912, 237878, 4380255, 4436331, 7592562, 8460164 and 4 more]; AGXT2 [PMID 7592562, 9038835, 9783918, 15240345]; ALDH1A3 [PMID 11923312, 11994049, 13163064, 15893380].
ENTPD3 catalyses a step that follows the step catalysed by ALDH1B1 [PMID 3081514, 10453733, 11047755]; ALDH2 [PMID 3081514, 10453733, 11047755]; ALDH3A1 [PMID 11923312, 11994049, 13163064, 15893380]; ALDH3A2 [PMID 3081514, 10453733, 11047755]; ALDH3B1 [PMID 11923312, 11994049, 13163064, 15893380]; ALDH3B2 [PMID 11923312, 11994049, 13163064, 15893380]; ALDH7A1 [PMID 3081514, 10453733, 11047755]; ALDH9A1 [PMID 3081514, 10453733, 11047755]; AMT [PMID 7592562, 15355973]; AOC1 [PMID 8920635, 9653080, 10389141, 15035803, 15230339]; AOC2 [PMID 8920635, 9653080, 10389141, 15035803, 15230339]; AOC3 [PMID 8920635, 9653080, 10389141, 15035803, 15230339]; AUH [PMID 3081514, 7558027, 9073515]; BCKDHB [PMID 2699399, 7592562, 9665099]; CFAP410 [PMID 340460, 2115809, 2923620, 3081514, 3338458, 8401296 and 6 more]; COQ3 [PMID 1965190, 3081514, 7380842, 10777520, 11051212]; CPT2 [PMID 7592562]; CRAT [PMID 3759988, 7592562, 11257506]; CS [PMID 7592562, 9933076, 16006620]; DBI [PMID 3081514, 8001684, 11859412, 16908521, 20511713]; DHODH [PMID 3081514, 9693067, 10727948]; DLD [PMID 1542694, 3081514, 7592562, 15355973]; DLST [PMID 1542694, 3081514, 7592562]; ECHDC2 [PMID 3081514, 7558027, 9073515]; ECHS1 [PMID 3081514, 7558027, 7592562, 8188708, 9073515, 11580916].
ENTPD3 catalyses a step that follows the step catalysed by ENPP1 [PMID 1121274, 1679347, 3194209, 6378901, 7592562, 8241273]; ENTPD1 [PMID 7592562, 8955160, 9675246, 10470077, 10866813, 11923312 and 13 more]; ENTPD8 [PMID 7592562, 11923312, 11994049, 13163064, 15893380]; ESD [PMID 31912, 237878, 4380255, 4436331, 8460164, 8981046 and 3 more]; ETFDH [PMID 3081514, 10444348, 12049629]; ETNPPL [PMID 7592562, 9038835, 9783918, 15240345]; GCAT [PMID 7592562, 10712613]; GCDH [PMID 3081514]; GCSH [PMID 7592562, 15355973]; GLDC [PMID 7592562, 15355973]; GLYAT [PMID 657530, 3707752, 7592562, 10079066, 10903396, 11406611]; GPX2 [PMID 31912, 237878, 4380255, 8981046, 9621574, 10781871 and 4 more]; GPX4 [PMID 31912, 237878, 4380255, 8981046, 9621574, 10781871 and 4 more]; GSS [PMID 31912, 237878, 4380255, 8981046, 9621574, 10781871 and 1 more]; HADHB [PMID 3081514, 3597357, 4062874, 7558027, 7592562, 7649996 and 13 more]; HAGH [PMID 31912, 237878, 4380255, 8550579, 8981046, 9621574 and 3 more]; HMGCS2 [PMID 7592562, 7893153]; LEFTY1 [PMID 3081514, 3597357, 9214289]; MAOA [PMID 8920635, 9653080, 10389141, 15035803, 15230339]; MAOB [PMID 8920635, 9653080, 10389141, 15035803, 15230339]; MARK1 [PMID 340460, 2115809, 2923620, 3081514, 3338458, 8401296 and 6 more]; MCAT [PMID 7592562, 12882974]; MCCC1 [PMID 7059658, 7592562]; MCCC2 [PMID 7059658, 7592562]; MECR [PMID 31912, 237878, 4380255, 8981046, 9621574, 9639574 and 4 more].
ENTPD3 catalyses a step that follows the step catalysed by MMUT [PMID 7592562, 8990001]; MYO5B [PMID 3081514, 3597357, 4062874, 10502673]; NAGS [PMID 7126172, 7592562, 8898873, 12459178, 12594532]; NDUFA1 [PMID 3081514, 7180843, 19185523, 19185524]; NDUFA10 [PMID 3081514, 7180843, 19185523, 19185524]; NDUFA11 [PMID 3081514, 7180843, 19185523, 19185524]; NDUFA12 [PMID 3081514, 7180843, 19185523, 19185524]; NDUFA13 [PMID 3081514, 7180843, 19185523, 19185524]; NDUFA2 [PMID 3081514, 7180843, 19185523, 19185524]; NDUFA3 [PMID 3081514, 7180843, 19185523, 19185524]; NDUFA4 [PMID 3081514, 7180843, 19185523, 19185524]; NDUFA5 [PMID 3081514, 7180843, 19185523, 19185524]; NDUFA6 [PMID 3081514, 7180843, 19185523, 19185524]; NDUFA7 [PMID 3081514, 7180843, 19185523, 19185524]; NDUFA8 [PMID 3081514, 7180843, 19185523, 19185524]; NDUFA9 [PMID 3081514, 7180843, 19185523, 19185524]; NDUFAB1 [PMID 3081514, 7180843, 19185523, 19185524]; NDUFB1 [PMID 3081514, 7180843, 19185523, 19185524]; NDUFB10 [PMID 3081514, 7180843, 19185523, 19185524]; NDUFB2 [PMID 3081514, 7180843, 19185523, 19185524]; NDUFB3 [PMID 3081514, 7180843, 19185523, 19185524]; NDUFB4 [PMID 3081514, 7180843, 19185523, 19185524]; NDUFB5 [PMID 3081514, 7180843, 19185523, 19185524]; NDUFB6 [PMID 3081514, 7180843, 19185523, 19185524]; NDUFB7 [PMID 3081514, 7180843, 19185523, 19185524].
ENTPD3 catalyses a step that follows the step catalysed by NDUFB8 [PMID 3081514, 7180843, 19185523, 19185524]; NDUFB9 [PMID 3081514, 7180843, 19185523, 19185524]; NDUFC1 [PMID 3081514, 7180843, 19185523, 19185524]; NDUFC2 [PMID 3081514, 7180843, 19185523, 19185524]; NDUFS1 [PMID 3081514, 7180843, 19185523, 19185524]; NDUFS2 [PMID 3081514, 7180843, 19185523, 19185524]; NDUFS3 [PMID 3081514, 7180843, 19185523, 19185524]; NDUFS4 [PMID 3081514, 7180843, 19185523, 19185524]; NDUFS5 [PMID 3081514, 7180843, 19185523, 19185524]; NDUFS6 [PMID 3081514, 7180843, 19185523, 19185524]; NDUFS7 [PMID 3081514, 7180843, 19185523, 19185524]; NDUFS8 [PMID 3081514, 7180843, 19185523, 19185524]; NDUFV1 [PMID 3081514, 7180843, 19185523, 19185524]; NDUFV2 [PMID 3081514, 7180843, 19185523, 19185524]; NDUFV3 [PMID 3081514, 7180843, 19185523, 19185524]; NME1 [PMID 31912, 237878, 1968061, 3511062, 4380255, 8981046 and 4 more]; NME1-NME2 [PMID 31912, 237878, 1968061, 3511062, 4380255, 8981046 and 3 more]; NME2 [PMID 31912, 237878, 1968061, 3511062, 4380255, 8981046 and 4 more]; NME3 [PMID 31912, 237878, 1968061, 3511062, 4380255, 8981046 and 3 more]; NME4 [PMID 31912, 237878, 1968061, 3511062, 4380255, 8981046 and 4 more]; NME5 [PMID 31912, 237878, 1968061, 3511062, 4380255, 8981046 and 3 more]; NME6 [PMID 31912, 237878, 1968061, 3511062, 4380255, 8981046 and 3 more]; NME7 [PMID 31912, 237878, 1968061, 3511062, 4380255, 8981046 and 3 more]; OGDH [PMID 1542694, 3081514, 7592562]; OXCT1 [PMID 7592562, 10964512, 11756565].
ENTPD3 catalyses a step that follows the step catalysed by OXCT2 [PMID 7592562, 10964512, 11756565]; PANK1 [PMID 1121274, 1679347, 3194209, 6378901, 7592562, 8241273]; PANK2 [PMID 1121274, 1679347, 3194209, 6378901, 7592562, 8241273]; PANK3 [PMID 1121274, 1679347, 3194209, 6378901, 7592562, 8241273]; PANK4 [PMID 1121274, 1679347, 3194209, 6378901, 7592562, 8241273]; PDHX [PMID 1542694, 3081514, 7592562]; PECR [PMID 31912, 237878, 4380255, 8981046, 9621574, 9639574 and 4 more]; PFKL [PMID 340460, 2115809, 2923620, 3081514, 3338458, 8401296 and 6 more]; PFKM [PMID 340460, 2115809, 2923620, 3081514, 3338458, 8401296 and 6 more]; PFKP [PMID 340460, 2115809, 2923620, 3081514, 3338458, 8401296 and 6 more]; PIPOX [PMID 7592562, 10444331]; PKLR [PMID 31912, 237878, 1968061, 3126495, 3511062, 4380255 and 4 more]; PKM [PMID 31912, 237878, 1854723, 1968061, 3511062, 4380255 and 4 more]; PYCR1 [PMID 3081514, 3597357, 9214289]; PYCR2 [PMID 3081514, 3597357, 9214289]; PYCR3 [PMID 3081514, 3597357, 9214289]; RRM1 [PMID 7592562]; RRM2 [PMID 7592562]; RRM2B [PMID 7592562]; SARDH [PMID 7592562, 10444331]; SCD [PMID 7592562, 8076640, 9620315]; SCD5 [PMID 7592562, 8076640, 9620315]; SCP2 [PMID 7592562, 10706581]; SDS [PMID 34392, 6151837, 7592562, 7696329, 11322891, 12545200 and 1 more]; SHMT2 [PMID 627563, 7592562, 8505317, 8611185, 9038835].
ENTPD3 catalyses a step that follows the step catalysed by SLC25A10 [PMID 4441366, 12763039, 14598172, 16475804, 17459792]; SLC25A16 [PMID 7592562, 14598172]; SLC5A1 [PMID 2490366, 8063771, 8955160, 9676430, 11024018, 11034615 and 1 more]; SLC7A9 [PMID 31912, 237878, 4380255, 8981046, 9621574, 10781871 and 4 more]; SPR [PMID 1735445, 1988962, 2355017, 6361812, 7592562, 7892212]; SUCLA2 [PMID 7592562, 9765291, 13783048]; SUCLG1 [PMID 7592562, 9765291, 13783048]; SUCLG2 [PMID 7592562, 9765291, 13783048]; TST [PMID 1953758, 9070219, 12763039, 16475804, 17459792]; TUBA8 [PMID 7592562, 8188708, 11580916]; TUSC3 [PMID 3081514, 7180843, 19185523, 19185524]; VNN1 [PMID 3081514, 10453733, 11047755]; VNN2 [PMID 3081514, 10453733, 11047755]; VNN3P [PMID 3081514, 10453733, 11047755].
ENTPD3 catalyses a step that precedes the step catalysed by ACAA1 [PMID 3081514, 3597357, 4062874, 10502673]; ACAA2 [PMID 3081514, 3597357, 4062874, 7592562, 7649996, 7775433 and 17 more]; ACADM [PMID 2565344, 3035565, 7592562, 9819701, 11923312, 11994049 and 4 more]; ACADS [PMID 2565344, 3035565, 7592562, 11923312, 11994049, 13163064 and 3 more]; ACADVL [PMID 7592562, 11923312, 11994049, 13163064, 15893380, 20195903 and 1 more]; ACAT1 [PMID 676035, 7592562, 11923312, 11994049, 13163064, 15893380]; ACOT2 [PMID 7592562, 9153233, 10092594, 10578051, 10817395, 10944470 and 9 more]; ACOT7 [PMID 7592562, 9153233, 10092594, 10578051, 10817395, 10944470 and 9 more]; ACSL1 [PMID 7592562, 9784915, 10479480, 10675551, 11707336, 11923312 and 3 more]; ACSL3 [PMID 7592562, 9784915, 10479480, 10675551, 11707336, 11923312 and 3 more]; ACSL4 [PMID 7592562, 9784915, 10479480, 10675551, 11707336, 11923312 and 3 more]; ACSL5 [PMID 7592562, 9784915, 10479480, 10675551, 11707336, 11923312 and 3 more]; ACSM1 [PMID 3297476, 7592562, 11470804, 11923312, 11994049, 13163064 and 1 more]; ACSS1 [PMID 4326157, 7592562, 11150295, 11923312, 11994049, 13163064 and 1 more]; ADH1A [PMID 31912, 237878, 4380255, 4436331, 7592562, 8460164 and 8 more]; ADH1B [PMID 31912, 237878, 4380255, 4436331, 7592562, 8460164 and 8 more]; ADH1C [PMID 31912, 237878, 4380255, 4436331, 7592562, 8460164 and 8 more]; ADH4 [PMID 31912, 237878, 4380255, 4436331, 7592562, 8460164 and 8 more]; ADH5 [PMID 31912, 237878, 4380255, 4436331, 7592562, 8460164 and 8 more]; ADH6 [PMID 31912, 237878, 4380255, 4436331, 7592562, 8460164 and 8 more]; ADH7 [PMID 31912, 237878, 4380255, 4436331, 7592562, 8460164 and 8 more]; ALAS1 [PMID 2263504, 7592562]; ALAS2 [PMID 2263504, 7592562]; ALDH1B1 [PMID 3081514, 10453733, 11047755]; ALDH2 [PMID 3081514, 10453733, 11047755].
ENTPD3 catalyses a step that precedes the step catalysed by ALDH3A2 [PMID 3081514, 10453733, 11047755]; ALDH6A1 [PMID 1527093, 6418146, 7592562, 10947204, 11923312, 11994049 and 2 more]; ALDH7A1 [PMID 3081514, 10453733, 11047755]; ALDH9A1 [PMID 3081514, 10453733, 11047755]; AMT [PMID 7592562, 15355973]; AUH [PMID 3081514, 7558027, 9073515]; BCKDHA [PMID 1429740, 2914958, 7592562, 9665099, 11013238, 11923312 and 6 more]; BCKDHB [PMID 1429740, 2699399, 2914958, 7592562, 9665099, 11013238 and 7 more]; CAT [PMID 1657986, 3755525, 12763039, 16475804, 17459792]; CFAP410 [PMID 340460, 2115809, 2923620, 3081514, 3338458, 8401296 and 6 more]; CPT2 [PMID 1528846, 1988962, 7592562, 11274214, 11923312, 11994049 and 2 more]; CRAT [PMID 3759988, 7592562, 11257506, 11923312, 11994049, 13163064 and 1 more]; DBI [PMID 3081514, 8001684, 11859412, 16908521, 20511713]; DBT [PMID 1429740, 2914958, 7592562, 11923312, 11994049, 13163064 and 1 more]; DHODH [PMID 3081514, 9693067, 10727948]; DLD [PMID 1429740, 1542694, 2914958, 7592562, 9665099, 11013238 and 10 more]; DLST [PMID 1542694, 7592562, 11923312, 11994049, 13163064, 15893380]; ECHDC2 [PMID 3081514, 7558027, 9073515]; ECHS1 [PMID 3081514, 7558027, 7592562, 9073515, 11923312, 11994049 and 4 more]; ENPP1 [PMID 1121274, 1679347, 3194209, 6378901, 7592562, 8241273 and 4 more]; ENTPD1 [PMID 7592562, 8955160, 9675246, 10470077, 10866813, 11923312 and 13 more]; ENTPD8 [PMID 7592562, 11923312, 11994049, 13163064, 15893380]; ESD [PMID 31912, 237878, 4380255, 4436331, 8460164, 8981046 and 3 more]; ETFDH [PMID 3081514, 10444348, 12049629]; GCAT [PMID 2263504, 7592562, 10712613, 11923312, 11994049, 13163064 and 1 more].
ENTPD3 catalyses a step that precedes the step catalysed by GCDH [PMID 3081514]; GCSH [PMID 7592562, 15355973]; GGT1 [PMID 31912, 237878, 4380255, 8981046, 9621574, 10781871 and 2 more]; GLDC [PMID 7592562, 15355973]; GLO1 [PMID 31912, 237878, 4380255, 7684374, 8449929, 8981046 and 3 more]; GLYAT [PMID 657530, 3707752, 7592562, 10079066, 10903396, 11406611 and 4 more]; GMPS [PMID 4073493, 7592562, 11923312, 11994049, 13163064, 15893380]; GPX2 [PMID 31912, 237878, 4380255, 8981046, 9621574, 10781871 and 4 more]; GPX4 [PMID 31912, 237878, 4380255, 8981046, 9621574, 10781871 and 8 more]; HADH [PMID 7592562, 11923312, 11994049, 13163064, 15893380, 20195903 and 1 more]; HADHB [PMID 3081514, 3597357, 4062874, 7558027, 7592562, 7649996 and 19 more]; LEFTY1 [PMID 3081514, 3597357, 9214289]; MARK1 [PMID 340460, 2115809, 2923620, 3081514, 3338458, 8401296 and 6 more]; MCAT [PMID 7592562, 11923312, 11994049, 12882974, 13163064, 15893380]; MCCC1 [PMID 7059658, 7592562, 11923312, 11994049, 13163064, 15893380]; MCCC2 [PMID 7059658, 7592562, 11923312, 11994049, 13163064, 15893380]; MECR [PMID 31912, 237878, 4380255, 8981046, 9621574, 9639574 and 4 more]; MMUT [PMID 7592562, 8990001]; MYO5B [PMID 3081514, 3597357, 4062874, 10502673]; NAGS [PMID 7126172, 7592562, 8898873, 11923312, 11994049, 12459178 and 3 more]; NDUFA1 [PMID 3081514, 7180843, 19185523, 19185524]; NDUFA10 [PMID 3081514, 7180843, 19185523, 19185524]; NDUFA11 [PMID 3081514, 7180843, 19185523, 19185524]; NDUFA12 [PMID 3081514, 7180843, 19185523, 19185524]; NDUFA13 [PMID 3081514, 7180843, 19185523, 19185524].
ENTPD3 catalyses a step that precedes the step catalysed by NDUFA2 [PMID 3081514, 7180843, 19185523, 19185524]; NDUFA3 [PMID 3081514, 7180843, 19185523, 19185524]; NDUFA4 [PMID 3081514, 7180843, 19185523, 19185524]; NDUFA5 [PMID 3081514, 7180843, 19185523, 19185524]; NDUFA6 [PMID 3081514, 7180843, 19185523, 19185524]; NDUFA7 [PMID 3081514, 7180843, 19185523, 19185524]; NDUFA8 [PMID 3081514, 7180843, 19185523, 19185524]; NDUFA9 [PMID 3081514, 7180843, 19185523, 19185524]; NDUFAB1 [PMID 3081514, 7180843, 19185523, 19185524]; NDUFB1 [PMID 3081514, 7180843, 19185523, 19185524]; NDUFB10 [PMID 3081514, 7180843, 19185523, 19185524]; NDUFB2 [PMID 3081514, 7180843, 19185523, 19185524]; NDUFB3 [PMID 3081514, 7180843, 19185523, 19185524]; NDUFB4 [PMID 3081514, 7180843, 19185523, 19185524]; NDUFB5 [PMID 3081514, 7180843, 19185523, 19185524]; NDUFB6 [PMID 3081514, 7180843, 19185523, 19185524]; NDUFB7 [PMID 3081514, 7180843, 19185523, 19185524]; NDUFB8 [PMID 3081514, 7180843, 19185523, 19185524]; NDUFB9 [PMID 3081514, 7180843, 19185523, 19185524]; NDUFC1 [PMID 3081514, 7180843, 19185523, 19185524]; NDUFC2 [PMID 3081514, 7180843, 19185523, 19185524]; NDUFS1 [PMID 3081514, 7180843, 19185523, 19185524]; NDUFS2 [PMID 3081514, 7180843, 19185523, 19185524]; NDUFS3 [PMID 3081514, 7180843, 19185523, 19185524]; NDUFS4 [PMID 3081514, 7180843, 19185523, 19185524].
ENTPD3 catalyses a step that precedes the step catalysed by NDUFS5 [PMID 3081514, 7180843, 19185523, 19185524]; NDUFS6 [PMID 3081514, 7180843, 19185523, 19185524]; NDUFS7 [PMID 3081514, 7180843, 19185523, 19185524]; NDUFS8 [PMID 3081514, 7180843, 19185523, 19185524]; NDUFV1 [PMID 3081514, 7180843, 19185523, 19185524]; NDUFV2 [PMID 3081514, 7180843, 19185523, 19185524]; NDUFV3 [PMID 3081514, 7180843, 19185523, 19185524]; NME1 [PMID 31912, 237878, 1968061, 3511062, 4380255, 8981046 and 3 more]; NME1-NME2 [PMID 31912, 237878, 1968061, 3511062, 4380255, 8981046 and 3 more]; NME2 [PMID 31912, 237878, 1968061, 3511062, 4380255, 8981046 and 3 more]; NME3 [PMID 31912, 237878, 1968061, 3511062, 4380255, 8981046 and 3 more]; NME4 [PMID 31912, 237878, 1968061, 3511062, 4380255, 8981046 and 3 more]; NME5 [PMID 31912, 237878, 1968061, 3511062, 4380255, 8981046 and 3 more]; NME6 [PMID 31912, 237878, 1968061, 3511062, 4380255, 8981046 and 3 more]; NME7 [PMID 31912, 237878, 1968061, 3511062, 4380255, 8981046 and 3 more]; NT5C [PMID 692402, 6778226, 8955160, 9676430]; NT5C2 [PMID 692402, 6778226, 8955160, 9676430]; NT5C3A [PMID 692402, 6778226, 8955160, 9676430]; NT5M [PMID 692402, 6778226, 8955160, 9676430]; OGDH [PMID 1542694, 7592562, 11923312, 11994049, 13163064, 15893380]; OXCT1 [PMID 7592562, 10964512, 11756565]; OXCT2 [PMID 7592562, 10964512, 11756565]; PANK1 [PMID 1121274, 1679347, 3194209, 6378901, 7592562, 8241273 and 4 more]; PANK2 [PMID 1121274, 1679347, 3194209, 6378901, 7592562, 8241273 and 4 more]; PANK3 [PMID 1121274, 1679347, 3194209, 6378901, 7592562, 8241273 and 4 more].
ENTPD3 catalyses a step that precedes the step catalysed by PANK4 [PMID 1121274, 1679347, 3194209, 6378901, 7592562, 8241273 and 4 more]; PDHA1 [PMID 7592562, 11923312, 11994049, 12372595, 13163064, 15893380 and 1 more]; PDHA2 [PMID 7592562, 11923312, 11994049, 12372595, 13163064, 15893380 and 1 more]; PDHB [PMID 7592562, 11923312, 11994049, 12372595, 13163064, 15893380 and 1 more]; PDHX [PMID 1542694, 7592562, 11923312, 11994049, 12372595, 13163064 and 2 more]; PECR [PMID 31912, 237878, 4380255, 8981046, 9621574, 9639574 and 4 more]; PFKL [PMID 340460, 2115809, 2923620, 3081514, 3338458, 8401296 and 6 more]; PFKM [PMID 340460, 2115809, 2923620, 3081514, 3338458, 8401296 and 6 more]; PFKP [PMID 340460, 2115809, 2923620, 3081514, 3338458, 8401296 and 6 more]; PKLR [PMID 31912, 237878, 1968061, 3511062, 4380255, 8981046 and 3 more]; PKM [PMID 31912, 237878, 1968061, 3511062, 4380255, 8981046 and 3 more]; PRDX3 [PMID 12427732, 12763039, 16475804, 17459792]; PYCR1 [PMID 3081514, 3597357, 9214289]; PYCR2 [PMID 3081514, 3597357, 9214289]; PYCR3 [PMID 3081514, 3597357, 9214289]; RBAK [PMID 692402, 6778226, 8955160, 9676430]; RDH14 [PMID 692402, 6778226, 8955160, 9676430]; RRM1 [PMID 7592562]; RRM2 [PMID 7592562]; RRM2B [PMID 7592562]; SCD [PMID 7592562, 8076640, 9620315, 11923312, 11994049, 13163064 and 1 more]; SCD5 [PMID 7592562, 8076640, 9620315, 11923312, 11994049, 13163064 and 1 more]; SCP2 [PMID 7592562, 10706581, 11923312, 11994049, 13163064, 15893380]; SHMT2 [PMID 7592562, 8505317, 8611185, 9038835]; SLC25A10 [PMID 4441366, 12763039, 14598172, 16475804, 17459792].
ENTPD3 catalyses a step that precedes the step catalysed by SLC25A16 [PMID 7592562, 11923312, 11994049, 13163064, 14598172, 15893380]; SLC7A9 [PMID 31912, 237878, 4380255, 8981046, 9621574, 10781871 and 4 more]; SPR [PMID 1735445, 1988962, 2355017, 6361812, 7592562, 7892212 and 4 more]; SUCLA2 [PMID 7592562, 9765291, 11923312, 11994049, 13163064, 13783048 and 1 more]; SUCLG1 [PMID 7592562, 9765291, 11923312, 11994049, 13163064, 13783048 and 1 more]; SUCLG2 [PMID 7592562, 9765291, 11923312, 11994049, 13163064, 13783048 and 1 more]; TUSC3 [PMID 3081514, 7180843, 19185523, 19185524]; UROD [PMID 4424886, 4441366, 5099217, 8329439, 10585886, 12763039 and 3 more]; VNN1 [PMID 3081514, 10453733, 11047755]; VNN2 [PMID 3081514, 10453733, 11047755]; VNN3P [PMID 3081514, 10453733, 11047755].
ENTPD3 controls consumption of 2-amino-3-oxoadipic acid [PMID 7592562]; 3'-dephospho-CoA(2-) [PMID 11923312, 11994049, 13163064, 15893380]; ADP [PMID 8955160, 9676430]; ATP(4-) [PMID 8955160, 9676430]; coenzyme A(4-) [PMID 7592562]; coenzyme Q10 [PMID 3081514]; crotonoyl-CoA(4-) [PMID 3081514]; glutaryl-CoA(5-) [PMID 3081514]; glutathionate(1-) [PMID 31912, 237878, 4380255, 8981046, 9621574, 10781871 and 1 more]; glutathione disulfide(2-) [PMID 31912, 237878, 4380255, 8981046, 9621574, 10781871 and 1 more]; glycine [PMID 7592562]; hydrogensulfite [PMID 12763039, 16475804, 17459792]; phenylacetaldehyde [PMID 15230339]; phenylacetate [PMID 15230339]; succinyl-CoA(5-) [PMID 7592562]; ubiquinol-10 [PMID 3081514]; water [PMID 8955160, 9676430].
ENTPD3 controls production of 2-amino-3-oxoadipic acid [PMID 7592562]; adenosine 5'-monophosphate [PMID 8955160, 9676430]; coenzyme A(4-) [PMID 7592562, 11923312, 11994049, 13163064, 15893380]; coenzyme Q10 [PMID 3081514]; crotonoyl-CoA(4-) [PMID 3081514]; glutaryl-CoA(5-) [PMID 3081514]; glutathionate(1-) [PMID 31912, 237878, 4380255, 8981046, 9621574, 10781871 and 1 more]; glutathione disulfide(2-) [PMID 31912, 237878, 4380255, 8981046, 9621574, 10781871 and 1 more]; glycine [PMID 7592562]; hydrogen peroxide [PMID 12763039, 16475804, 17459792]; phenylacetaldehyde [PMID 15230339]; phenylacetate [PMID 15230339]; succinyl-CoA(5-) [PMID 7592562]; sulfate [PMID 12763039, 16475804, 17459792]; ubiquinol-10 [PMID 3081514].